Disulfoton
KEGG compound C18400
Also called: Ethylthiometon

[Properties]
- Formula: C8H19O2PS3
- Exact mass: 274.0285
- Mol weight: 274.41

[Classification]
- Pesticides > Pesticides > Insecticides > Organophosphorus insecticides

[Cross-references]
- CAS: 298-04-4
- PubChem: 124489074
- ChEBI: 38661
